A lipid-related gene of Macaca mulatta (LIPID MAPS Proteome Database).

KEGG pathways: Alzheimer's disease; Epstein-Barr virus infection; Hepatitis C; Herpes simplex infection; Influenza A; Measles; Non-alcoholic fatty liver disease (NAFLD); Protein processing in endoplasmic reticulum
GO function: ATP binding (IEA); eukaryotic translation initiation factor 2alpha kinase activity (IEA)
GO process: activation of cysteine-type endopeptidase activity involved in apoptotic process (IEA); bone mineralization (IEA); calcium-mediated signaling (IEA); chondrocyte development (IEA); endocrine pancreas development (IEA); endoplasmic reticulum organization (IEA); endoplasmic reticulum unfolded protein response (IEA); ER overload response (IEA); fat cell differentiation (IEA); insulin-like growth factor receptor signaling pathway (IEA); intrinsic apoptotic signaling pathway in response to endoplasmic reticulum stress (IEA); lactation (IEA); negative regulation of apoptotic process (IEA); negative regulation of gene expression (IEA); negative regulation of myelination (IEA); negative regulation of translation (IEA); positive regulation of protein binding (IEA); positive regulation of signal transduction (IEA); protein autophosphorylation (IEA); protein homooligomerization (IEA); regulation of fatty acid metabolic process (IEA); SREBP signaling pathway (IEA); translation (IEA)
GO component: endoplasmic reticulum membrane (IEA)
Domains: PQQ_beta_propeller_repeat; Protein kinase domain; Protein kinase, ATP binding site; Protein kinase-like domain; Quinonprotein alcohol dehydrogenase-like superfamily; Quinonprotein_ADH-like_fam; Serine/threonine-protein kinase, active site

The entry described above is EIF2AK3, eukaryotic translation initiation factor 2-alpha kinase 3 (Macaca mulatta).